Hydroquinine hydrobromide
KEGG drug D08265
Also called: Inhibin (TN)

[Properties]
  Formula: C20H26N2O2. HBr
  Exact mass: 406.1256
  Mol weight: 407.34

[Efficacy]
  Antimalarial, Demelanizing, Muscle relaxant

[Classification]
  Anatomical Therapeutic Chemical (ATC) classification > M MUSCULO-SKELETAL SYSTEM > M09 OTHER DRUGS FOR DISORDERS OF THE MUSCULO-SKELETAL SYSTEM > M09A OTHER DRUGS FOR DISORDERS OF THE MUSCULO-SKELETAL SYSTEM > M09AA Quinine and derivatives > M09AA01 Hydroquinine

[Comment]
  ATC code: M09AA01
  Chemical structure group: DG00788

[Cross-references]
  CAS: 85153-19-1
  PubChem: 96024952
  LigandBox: D08265
  NIKKAJI: J311.872J
